MNXR115208: protein-histidine pros-kinase

Reaction: a [protein]-Npi-phospho-L-histidine (MNXM31974) + ADP (MNXM40333) = Protein histidine (MNXM3704) + ATP (MNXM3)
Not balanced or not checked.
Compounds:
- a [protein]-Npi-phospho-L-histidine (MNXM31974; metacycM:Protein-pi-phospho-L-histidines), C6H6N3O4P*2, charge -2, SMILES [*]N[C@@H](CC1=CN=CN1P(=O)([O-])[O-])C([*])=O
- ADP (MNXM40333; chebi:456216), C10H12N5O10P2, charge -3, SMILES NC1=NC=NC2=C1N=CN2[C@@H]1O[C@H](COP(=O)([O-])OP(=O)([O-])[O-])[C@@H](O)[C@H]1O
- Protein histidine (MNXM3704; keggC:C00615), C7H8N4O2*2, charge 0, SMILES [*]NC(=O)[C@H](CC1=CNC=N1)NC([*])=O
- ATP (MNXM3; chebi:30616), C10H12N5O13P3, charge -4, SMILES NC1=NC=NC2=C1N=CN2[C@@H]1O[C@H](COP(=O)([O-])OP(=O)([O-])OP(=O)([O-])[O-])[C@@H](O)[C@H]1O
EC numbers: 2.7.13.1 (protein-histidine pros-kinase)

The same reaction in each source database:
- MetaCyc 2.7.13.1-RXN: ATP + a [protein]-L-histidine => a [protein]-Npi-phospho-L-histidine + ADP + H+
